Saccharopine (cpd00351) in ModelSEED biochemistry

formula C11H19N2O6, charge -1, mass 275.0; SMILES [NH3+][C@@H](CCCC[NH2+][C@@H](CCC(=O)[O-])C(=O)[O-])C(=O)[O-]; InChIKey ZDGJAHTZVHVLOT-YUMQZZPRSA-M

Synonyms: (2S)-2-{[(5S)-5-azaniumyl-5-carboxylatopentyl]azaniumyl}pentanedioate; L-Saccharopine; L-saccharopinate; L-saccharopinate anion; L-saccharopine; N-[(S)-5-Amino-5-carboxypentyl]-L-glutamic acid; N6-(L-1,3-Dicarboxypropyl)-L-lysine; N6-(L-1,3-dicarboxypropyl)-L-lysine

KEGG C00449; MetaCyc SACCHAROPINE; ChEBI 57951; BiGG saccrp__L

Consumed in:
- H2O + NAD + Saccharopine <=> NADH + 2-Oxoglutarate + L-Lysine + H+ (rxn00510, EC 1.5.1.7)
- H2O + NADP + Saccharopine <=> NADPH + 2-Oxoglutarate + L-Lysine + H+ (rxn00511, EC 1.5.1.8)
- H2O + NAD + Saccharopine <=> NADH + L-Glutamate + H+ + Allysine (rxn01662, EC 1.5.1.9)
- H2O + NADP + Saccharopine <=> NADPH + L-Glutamate + H+ + Allysine (rxn01663, EC 1.5.1.10)
- H2O + O2 + Saccharopine => L-Glutamate + H2O2 + Allysine (rxn16337, EC 1.5.3.18)
- NAD + Saccharopine => NADH + 2-Oxoglutarate + L-Lysine (rxn30566, EC 1.5.1.7-)
- NADP + Saccharopine => NADPH + 2-Oxoglutarate + L-Lysine (rxn30567, EC 1.5.1.8-)
- NAD + Saccharopine => NADH + L-Glutamate + Allysine (rxn30568, EC 1.5.1.9-)